Enzyme: togavirin
EC 3.4.21.90
Class: Hydrolases > Acting on peptide bonds (peptidases) > Serine endopeptidases
Also called: Sindbis virus protease; Sindbis virus core protein; NsP2 proteinase

Reaction:
  Autocatalytic release of the core protein from the N-terminus of the togavirus structural polyprotein by hydrolysis of a -Trp!Ser- bond

Comment:
  Known from the Sindbis and Semliki forest togaviruses. Once released, the core protein does not retain catalytic activity. Togavirin is the type example of peptidase family S3 and has a similar tertiary structure to chymotrypsin [3]

Orthologs:
  Alphavirus capsid protein (C, K25929)

History:
  EC 3.4.21.90 created 1995

References:
  Krausslich HG and Wimmer E. Viral proteinases. Annu Rev Biochem 57:701-54 (1988) PMID:3052288
  Strauss EG et al. Identification of the active site residues in the nsP2 proteinase of Sindbis virus. Virology 191:932-40 (1992) PMID:1448929
  Tong L et al. Refined structure of Sindbis virus core protein and comparison with other chymotrypsin-like serine proteinase structures. J Mol Biol 230:228-47 (1993) PMID:8450538
